2,4,5,2',4',5'-hexachlorobiphenyl
Drosophila melanogaster, Comparative Toxicogenomics Database, MeSH C014024

2,4,5,2',4',5'-hexachlorobiphenyl results in increased expression of mRNA:
- Cyp6a2 (PMID 20582327)
